Ortholog: 2-O-methyltransferase
KEGG ortholog K21402
Symbol: noeI
EC: 2.1.1.-
